Crebbp (MGI:MGI:1098280)
GO-CAM causal activity model. Organism: Mus musculus.

Annotated activities:
- Crebbp has DNA binding [direct assay: PMID 15681609]
- Crebbp has RNA polymerase II transcription regulatory region sequence-specific DNA binding [direct assay: PMID 21402781]
- Crebbp has TFIIB-class transcription factor binding; input Gtf2b [physical interaction: PMID 7913207]
- Crebbp has cAMP response element binding protein binding; input Creb1 [physical interaction: PMID 7913207]
- Crebbp has chromatin binding; input Pck1 [direct assay: PMID 22780989]
- Crebbp has chromatin binding [direct assay: PMID 15832170]
- Crebbp has histone acetyltransferase activity [direct assay: PMID 12496368]
- Crebbp acts causally upstream of or within positive regulation of DNA-templated transcription [direct assay: PMID 15464984]
- Crebbp acts causally upstream of or within positive regulation of gene expression [genetic interaction: PMID 22523253]
- Crebbp acts causally upstream of or within positive regulation of transcription by RNA polymerase II [genetic interaction: PMID 16012757]
- Crebbp acts causally upstream of or within germ-line stem cell population maintenance [mutant phenotype: PMID 17936260]
- Crebbp acts causally upstream of or within positive regulation of transcription by RNA polymerase II (primary input Creb1) [direct assay: PMID 7913207]
- Crebbp acts causally upstream of or within regulation of DNA-templated transcription [direct assay: PMID 12464179]
- Crebbp acts causally upstream of or within cellular response to hepatocyte growth factor stimulus [direct assay: PMID 21072211]
- Crebbp has protein binding; input Cdk5rap3 [physical interaction: PMID 16012757]
- Crebbp has protein binding; input Gak [physical interaction: PMID 15752756]
- Crebbp has protein binding; input Eif2b1 [physical interaction: PMID 15752756]
- Crebbp has protein binding; input Zbtb17 [physical interaction: PMID 15752756]
- Crebbp has protein binding; input Kat2b [physical interaction: PMID 9742083]
- Crebbp has protein binding; input Hnf1b [physical interaction: PMID 15509593]
- Crebbp has protein binding; input Nfe2 [physical interaction: PMID 21558372]
- Crebbp has protein binding; input Bmal1 [physical interaction: PMID 16606840]
- Crebbp has protein binding; input Gcm1 [physical interaction: PMID 21558372]
- Crebbp has protein binding; input Tbl1x [physical interaction: PMID 14980219]
- Crebbp has protein binding; input Msx3 [physical interaction: PMID 11115394]
- Crebbp has protein binding; input Sertad3 [physical interaction: PMID 16098148]
- Crebbp has protein binding; input Kat2a [physical interaction: PMID 9742083]
- Crebbp has protein binding; input Sertad2 [physical interaction: PMID 16098148]
- Crebbp has protein binding; input Ncoa3 [physical interaction: PMID 11823864]
- Crebbp has protein binding; input Gata1 [physical interaction: PMID 12496368]
- Crebbp has protein binding; input Sertad1 [physical interaction: PMID 16098148]
- Crebbp has protein binding; input Gpbp1 [physical interaction: PMID 14612417]
- Crebbp has protein binding; input Hoxa9 [physical interaction: PMID 15161102]
- Crebbp has protein binding; input Creb1 [physical interaction: PMID 21072211]
- Crebbp has protein binding; input Sh3gl1 [physical interaction: PMID 15752756]
- Crebbp has protein binding; input Zcchc12 [physical interaction: PMID 19416967]
- Crebbp has protein binding; input Clock [physical interaction: PMID 16606840]
- Crebbp has transcription coactivator activity [direct assay: PMID 7913207]
Other statements:
- Crebbp (located in PML body) [sequence orthology: PMID 17332504]
- Crebbp (located in nucleus) [direct assay: PMID 15509593]
- Crebbp (part of RNA polymerase II transcription regulator complex) [direct assay: PMID 22977234]
- Crebbp (part of histone acetyltransferase complex) [direct assay: PMID 9742083]
- Crebbp (part of outer kinetochore) [direct assay: PMID 14519686]
- Crebbp (part of transcription regulator complex) [direct assay: PMID 16606840]